# S-adenosyl-L-methionine:anthranilate N-methyltransferase
KEGG reaction R00984

Equation
S-Adenosyl-L-methionine + Anthranilate <=> S-Adenosyl-L-homocysteine + N-Methylanthranilate

Compounds
- S-Adenosyl-L-methionine (C00019, C15H22N6O5S)
- S-Adenosyl-L-homocysteine (C00021, C14H20N6O5S)
- Anthranilate (C00108, C7H7NO2)
- N-Methylanthranilate (C03005, C8H9NO2)

Substrate-product pairs
- S-Adenosyl-L-methionine / S-Adenosyl-L-homocysteine (RC00003)
- Anthranilate / N-Methylanthranilate (RC00335)

Pathways
- Biosynthesis of various alkaloids (map00996)
- Biosynthesis of secondary metabolites (map01110)

Enzymes
- anthranilate N-methyltransferase (EC 2.1.1.111)

Orthologs
- anthranilate N-methyltransferase (ANMT, K12643)

Cross-references
- RHEA: 12183
